Relations of Homo sapiens ACOXL-AS1 in Comparative Toxicogenomics Database, through Pathway Commons

ACOXL-AS1 is affected by benzo[e]pyrene [PMID 30157460]; methapyrilene [PMID 30157460].